Data on one enzyme class from the literature (BRENDA)
Reaction: (7,8-dihydropterin-6-yl)methyl diphosphate + 4-(beta-D-ribofuranosyl)aniline 5'-phosphate = N-[(7,8-dihydropterin-6-yl)methyl]-4-(beta-D-ribofuranosyl)aniline 5'-phosphate + diphosphate
Natural substrates and products in Methanocaldococcus jannaschii: (7,8-dihydropterin-6-yl)methyl diphosphate + 4-(beta-D-ribofuranosyl)aniline 5'-phosphate -> N-[(7,8-dihydropterin-6-yl)methyl]-4-(beta-D-ribofuranosyl)aniline 5'-phosphate + diphosphate (the enzyme is involved in the biosynthesis of methanopterin) [Xu 1999]
Substrates and products in Methanocaldococcus jannaschii: (7,8-dihydropterin-6-yl)methyl diphosphate + 4-(beta-D-ribofuranosyl)aniline 5'-phosphate -> N-[(7,8-dihydropterin-6-yl)methyl]-4-(beta-D-ribofuranosyl)aniline 5'-phosphate + diphosphate [Xu 1999]; 6-hydroxymethyl-7,8-dihydropterin diphosphate + 1-(4-aminophenyl)-1-deoxy-D-ribitol -> 7,8-dihydropterin-6-methyl-1-(4-aminophenyl)-1-deoxy-D-ribitol + diphosphate (about 25% of the activity compared to 4-(beta-D-ribofuranosyl)aminobenzene-5'-phosphate) [Xu 1999]; no activity with 4-(beta-D-ribofuranosyl)-aminobenzene [Xu 1999]
Subunits in Methanocaldococcus jannaschii: x * 33076, calculated from sequence [Xu 1999]
Molecular weight in Methanocaldococcus jannaschii: 33076 Da (x * 33076, calculated from sequence) [Xu 1999]
Cloning in Methanocaldococcus jannaschii: expression in Escherichia coli [Xu 1999]
Purification in Methanocaldococcus jannaschii: recombinant protein [Xu 1999]

Enzyme: EC 2.5.1.105: 7,8-dihydropterin-6-yl-methyl-4-(beta-D-ribofuranosyl)aminobenzene 5'-phosphate synthase.
Class: Transferases > Transferring alkyl or aryl groups, other than methyl groups > Transferring alkyl or aryl groups, other than methyl groups (only sub-subclass identified to date)
Synonyms: dihydropteroate synthase, MJ0301
BRENDA pathways: 6-hydroxymethyl-dihydropterin diphosphate biosynthesis
MetaCyc pathways: tetrahydromethanopterin biosynthesis
Protein in Methanocaldococcus jannaschii: MJ0301 (Q57749) [Xu 1999]
Names used in Methanocaldococcus jannaschii: dihydropteroate synthase (ambiguous) [Xu 1999]; MJ0301 [Xu 1999]

References:
[Xu 1999] Xu, H.; Aurora, R.; Rose, G.D.; White, R.H. Identifying two ancient enzymes in Archaea using predicted secondary structure alignment (1999), Nat. Struct. Biol., 6, 750-754.